Extracellular feeding proteases

Organism: Bacillus subtilis 168
Source: SubtiWiki functional category

Genes and their functions:
- aprE (BSU_10300): protein degradation
   product: extracellular alkaline serine protease (subtilisin E)
   reaction: Hydrolysis of proteins with broad specificity for peptide bonds, and a preference for a large uncharged residue in P1. Hydrolyzes peptide amides(according to UniProt)
   localization: secreted (according to Swiss-Prot),  extracellular (signal peptide) [PMID 18957862]
- bpr (BSU_15300): protein degradation
   product: bacillopeptidase F
   localization: secreted (according to Swiss-Prot), extracellular (signal peptide) [PMID 18957862]
- epr (BSU_38400): protein degradation
   product: minor extracellular serine protease
   localization: extracellular (signal peptide) [PMID 18957862]
- mpr (BSU_02240): protein degradation
   product: extracellular metalloprotease
   localization: extracellular (signal peptide) [PMID 18957862]
- nprB (BSU_11100): protection of B. subtilis biofilms against competitors
   product: extracellular neutral protease B
   localization: secreted (according to Swiss-Prot)
- nprE (BSU_14700): degradation of proteins
   product: extracellular neutral protease B
   reaction: Similar, but not identical, to that of thermolysin (according to UniProt)
   localization: extracellular (signal peptide) [PMID 18957862]
- vpr (BSU_38090): protein degradation
   product: minor extracellular serine protease
   localization: extracellular (signal peptide) [PMID 18957862]; forms enzymatically active fibrils outside the cell [PMID 37980359]

Parent categories: Information processing > Protein synthesis, modification and degradation > Proteolysis
